alpha-ribazole phosphatase
KEGG ortholog K02226
Symbol: cobC, phpB
EC: 3.1.3.73

Reactions catalysed
  N1-(5-Phospho-alpha-D-ribosyl)-5,6-dimethylbenzimidazole + H2O <=> alpha-Ribazole + Orthophosphate (R04594)
  Adenosylcobalamin 5'-phosphate + H2O <=> Cobamide coenzyme + Orthophosphate (R11173)

Pathways
  Porphyrin metabolism (map00860)
  Metabolic pathways (map01100)
  Biosynthesis of cofactors (map01240)

Modules
  Cobalamin biosynthesis, cobyrinate a,c-diamide => cobalamin (M00122)

Functional classification
  Enzymes > 3. Hydrolases > 3.1  Acting on ester bonds > 3.1.3  Phosphoric-monoester hydrolases > 3.1.3.73  adenosylcobalamin/alpha-ribazole phosphatase

Genes in model organisms
  Escherichia coli K-12 MG1655: cobC
  Pseudomonas aeruginosa PAO1: PA1280
  Synechocystis sp. PCC 6803: slr1748

Cross-references
  COG: COG0406
  GO: 0043755

References
  O'Toole GA et al. The cobC gene of Salmonella typhimurium codes for a novel phosphatase involved in the assembly of the nucleotide loop of cobalamin. J Biol Chem 269:26503-11 (1994) PMID:7929373
  Cheong CG et al. Three-dimensional structure of the L-threonine-O-3-phosphate decarboxylase (CobD) enzyme from Salmonella enterica. Biochemistry 41:4798-808 (2002) doi:10.1021/bi012111w
